# RcsB-BglJ regulon

Organism: Escherichia coli K-12 MG1655
Source: RegulonDB 14.5
Regulator type: transcription factor
Targets: 14 genes (14 activated, 0 repressed, 0 both)
Site symmetry: asymmetric
Sequences: binding site in capitals, flanks in lower case

RcsB-BglJ is a pleiotropic transcriptional activator that coordinates regulation with global regulators, including CRP, LeuO, and HNS. BglJ-RcsB is active independently of RcsB phosphorylation. Regulation by heteromeric transcription factors is a rare event in the bacterial word A 20-bp consensus sequence motif has been proposed for RcsB-BglJ based on analysis with the MEME suite RcsB-BglJ acts antagonistically as well as synergistically with additional transcription factors, such as HNS, CRP, and LeuO. Activation by RcsB-BglJ occurs both at non-HNS-repressed promoters as well as at promoters repressed by HNS and/or StpA.

Regulated transcription units and genes:
- leuO (promoter leuOp2): leuO, DNA-binding transcriptional dual regulator LeuO
    activator, site cagaacccgtATCTTTATGTTTTCCGAATTttactcattt at -58.5 from the transcription start; strong evidence (a person inferred or reviewed a computer inference of sequence function based on similarity to a consensus sequence.; site mutation; gene expression analysis). PMID 22295907
- yehF (promoter yehFp, sigma70): yehF, PF05406 family protein YehF
    activator, site agcgccttttCTTTATAAATTCCTAAAGTTgttttcttgc at -66.5 from the transcription start; weak evidence (automated inference based on similarity to consensus sequences; gene expression analysis). PMID 24335284
- sfsB (promoter sfsBp): sfsB, putative transcriptional regulator SfsB
    activator, site ggatgtgcatCTTTATATATTCTGAATATTcacactcttt at -67.5 from the transcription start; weak evidence (automated inference based on similarity to consensus sequences; gene expression analysis). PMID 24335284
- yecT (promoter yecTp): yecT, protein YecT
    activator, site ttattgccatCTAAATGTATTCTGAAAATGgacatgccat at -68.5 from the transcription start; weak evidence (automated inference based on similarity to consensus sequences; gene expression analysis). PMID 24335284
- yqhG (promoter yqhGp): yqhG, DUF3828 domain-containing protein YqhG
    activator, site ccgctaccggACTTTTCAGAAATCATTTATtcccctcgcg at -44.5 from the transcription start; weak evidence (automated inference based on similarity to consensus sequences; gene expression analysis). PMID 24335284
- ygiZ (promoter ygiZp): ygiZ, DUF2645 domain-containing inner membrane protein YgiZ
    activator, site ccgatgcaggATAAATATTTTCTGAAAATGacaatactga at -65.5 from the transcription start; weak evidence (automated inference based on similarity to consensus sequences; gene expression analysis). PMID 24335284
- yidL (promoter yidLp): yidL, putative DNA-binding transcriptional regulator YidL
    activator, site gtcaggcagtCAGATTCTTAAAATACAAACgtcgtatccc at -51.5 from the transcription start; weak evidence (automated inference based on similarity to consensus sequences; gene expression analysis). PMID 24335284
- ykiA (promoter ykiAp): ykiA, DUF2773 domain-containing protein YkiA
    activator, site cttgaacgggAGGGCATTTTTCTGAAATATcctttcttta at -78.5 from the transcription start; weak evidence (automated inference based on similarity to consensus sequences; gene expression analysis). PMID 24335284
- ynbABCD (promoter ynbAp): ynbA, CDP-alcohol phosphatidyltransferase domain-containing protein YnbA; ynbB, putative CDP-diglyceride synthase; ynbC, hydrolase/methyltransferase domain-containing protein YnbC; ynbD, phosphatase domain-containing protein YnbD
    activator, site tccccaatacCTTGATATATTCTGAATTTTtaatgaaacg at -65.5 from the transcription start; weak evidence (automated inference based on similarity to consensus sequences; gene expression analysis). PMID 24335284
- ynjI (promoter ynjIp): ynjI, DUF1266 domain-containing protein YnjI
    activator, site tcgtgctattCGAGTCATATTCTGAAATATccagcggatc at -65.5 from the transcription start; weak evidence (automated inference based on similarity to consensus sequences; gene expression analysis). PMID 24335284
- bglG (promoter bglGp2): bglG, transcriptional antiterminator BglG
    activator, site ttatatataaCTTTATAAATTCCTAAAATTacacaaagtt at -75.5 from the transcription start; strong evidence (a person inferred or reviewed a computer inference of sequence function based on similarity to a consensus sequence.; site mutation; automated inference based on similarity to consensus sequences; gene expression analysis). PMID 16207917, 20952573, 24335284, 8725214
- bglG (promoter bglGp1): bglG, transcriptional antiterminator BglG
    activator, site ttatatataaCTTTATAAATTCCTAAAATTacacaaagtt at -95.5 from the transcription start; strong evidence (a person inferred or reviewed a computer inference of sequence function based on similarity to a consensus sequence.; site mutation; automated inference based on similarity to consensus sequences; gene expression analysis). PMID 16207917, 20952573, 24335284, 36420159, 8725214

Encoded by: bglJ, rcsB
Also called: RcsBgl
Active forms: RcsB-BglJ
